KCTD18: innate immunity interactions
Curated in InnateDB. Organism: Homo sapiens.

- APP physically associates with KCTD18 (physical association). protein array, PMID 21832049